A KEGG ortholog group

[Reactions catalysed]
D-Serine <=> Pyruvate + Ammonia (R00221)

[Pathways]
Glycine, serine and threonine metabolism (map00260)
D-Amino acid metabolism (map00470)
Metabolic pathways (map01100)

[Functional classification]
Enzymes > 4. Lyases > 4.3  Carbon-nitrogen lyases > 4.3.1  Ammonia-lyases > 4.3.1.18  this ortholog

The ortholog described above: D-serine ammonia-lyase
KEGG ortholog K20498
Symbol: DSD1
EC: 4.3.1.18

[Genes in model organisms]
Saccharomyces cerevisiae (budding yeast): DSD1
Danio rerio (zebrafish): zgc:162816
Schizosaccharomyces pombe (fission yeast): SPOM_SPAC1039.06

[Cross-references]
COG: COG3616
GO: 0008721

[References]
Ito T et al. A novel zinc-dependent D-serine dehydratase from Saccharomyces cerevisiae. Biochem J 409:399-406 (2008) doi:10.1042/BJ20070642
Tanaka H et al. D-Serine dehydratase from chicken kidney: a vertebral homologue of the cryptic enzyme from Burkholderia cepacia. J Biochem 143:49-57 (2008) doi:10.1093/jb/mvm203
